GLN-tRNAs (cpd27100) in ModelSEED biochemistry

formula C28H35N11O21P3R, charge -2; SMILES *OP(=O)(O)OC[C@H]1O[C@@H](n2ccc(N)nc2=O)[C@H](O)[C@@H]1OP(=O)([O-])OC[C@H]1O[C@@H](n2ccc(N)nc2=O)[C@H](O)[C@@H]1OP(=O)([O-])OC[C@H]1O[C@@H](n2cnc3c(N)ncnc32)[C@H](O)[C@@H]1O

Synonyms: TRNA(GLN); a tRNAGln

MetaCyc GLN-tRNAs

Consumed in:
- ATP + L-Glutamine + GLN-tRNAs <=> PPi + AMP + H+ + Charged-GLN-tRNAs (rxn19832, EC 6.1.1.18)
- ATP + L-Glutamate + GLN-tRNAs <=> PPi + AMP + H+ + L-glutamyl-tRNAGln (rxn25533)
- ATP + L-Glutamine + GLN-tRNAs <=> PPi + AMP (rxn41902, EC 6.1.1.18)